Organisms with evidence: Acinetobacter sp. YAA
Source: MetaCyc
The source copy stores no step order; order and directions below are inferred from shared metabolites.

Steps:
1. N5-phenyl-L-glutamine + H2O => L-glutamate + aniline + H+ (EC 3.5.1.123)
   enzyme: N-glutamylanilide hydrolase [Acinetobacter sp. YAA], encoded by atdA2 (Q44250)
   follows step 2
2. ATP + L-glutamate + aniline => ADP + phosphate + N5-phenyl-L-glutamine (EC 6.3.1.18)
   enzyme: N-glutaminylanilide synthase [Acinetobacter sp. YAA], encoded by atdA1 (Q44249); cofactors: Mg2+
3. N5-phenyl-L-glutamine + oxygen + NADH + H+ => γ-glutamylanilide diol + NAD+ (EC 1.14.12.-)
   enzyme: γ-glutamylanilide dioxygenase [Acinetobacter sp. YAA], encoded by atdA5 (Q44253) + atdA3 (Q44251) + atdA4 (Q44252); cofactors: a Rieske [2Fe-2S] iron-sulfur cluster
4. γ-glutamylanilide diol + H2O => 1-aminocyclohexa-3,5-diene-1,2-diol + L-glutamate (EC 3.5.1.123)
   enzyme: N-glutamylanilide diol hydrolase [Acinetobacter sp. YAA], encoded by atdA2 (Q44250)
5. 1-aminocyclohexa-3,5-diene-1,2-diol => catechol + ammonium (spontaneous)

Genes (5): atdA2, atdA1, atdA5, atdA3, atdA4

The pathway described above is: aniline degradation

Identifier: PWY-6533
Pathway class: Aromatic Compound Degradation
Expected taxonomic range: Bacteria
